MNXR161593: Phospholipid: diacylglycerol acyltransferase (14:0/20:4(5Z,8Z,11Z,14Z)/16:1(9Z))

Reaction: 1,2-Diacyl-sn-glycerol(14:0/20:4(5Z,8Z,11Z,14Z)) + Phosphatidylethanolamine(22:6(4Z,7Z,10Z,13Z,16Z,19Z)/16:1(9Z)) = 1-22:6(4Z,7Z,10Z,13Z,16Z,19Z)-2-lysophosphatidylethanolamine + Triacylglycerol (14:0/20:4(5Z,8Z,11Z,14Z)/16:1(9Z))
Not balanced or not checked.
Compounds:
- 1,2-Diacyl-sn-glycerol(14:0/20:4(5Z,8Z,11Z,14Z)) (MNXM1091507; biggM:12dgr140204n6)
- Phosphatidylethanolamine(22:6(4Z,7Z,10Z,13Z,16Z,19Z)/16:1(9Z)) (MNXM1093913; biggM:pe226n31619Z)
- 1-22:6(4Z,7Z,10Z,13Z,16Z,19Z)-2-lysophosphatidylethanolamine (MNXM1091658; biggM:1agpe226)
- Triacylglycerol (14:0/20:4(5Z,8Z,11Z,14Z)/16:1(9Z)) (MNXM1094161; biggM:tag140204n61619Z)

The same reaction in each source database:
- BiGG PLDAGAT_MYRS_ARA_HDE_PE_15_c (Phospholipid: diacylglycerol acyltransferase (14:0/20:4(5Z,8Z,11Z,14Z)/16:1(9Z))): 1-22:6(4Z,7Z,10Z,13Z,16Z,19Z)-2-lysophosphatidylethanolamine + Triacylglycerol (14:0/20:4(5Z,8Z,11Z,14Z)/16:1(9Z)) = 1,2-Diacyl-sn-glycerol(14:0/20:4(5Z,8Z,11Z,14Z)) + Phosphatidylethanolamine(22:6(4Z,7Z,10Z,13Z,16Z,19Z)/16:1(9Z))
